Ligand: L-644,698
Type: synthetic organic

Targets:
DP1 receptor [Ptgdr] (agonist, full agonist; pKi 6.8; rat; PMID 10448933)
DP1 receptor [PTGDR] (agonist, full agonist, selective; pKi 9.0-9.3; human; PMID 10448933, 9579725)